Amino acid conjugation of benzoic acid
Organism: Bos taurus. WikiPathways WP1008.
This pathway was inferred from Homo sapiens pathway WP521 with a 75.0% conversion rate.
Classified as: amino acid metabolic pathway

Steps of the pathway:
- Benzoic acid -> Benzoic acid AMP ester
- Benzoic acid AMP ester -> AMP
- Benzoic acid AMP ester -> Benzoyl-CoA (stimulated by ACSS2)
- Benzoyl-CoA -> Coenzyme A
- Benzoyl-CoA -> hippuric acid (stimulated by GLYAT:GLYATL2:GLYATL1 complex)
- ATP is linked to Phosphate
- Acetyl CoA -> Benzoyl-CoA
- glycine -> hippuric acid

Gene products (3): GLYAT, GLYATL2, ACSS2

Small molecules: hippuric acid, Coenzyme A, Phosphate, Acetyl CoA, glycine, ATP, Benzoic acid, Benzoyl-CoA, AMP, Benzoic acid AMP ester

References:
- Badenhorst CP et al. (2012) Enzymatic characterization and elucidation of the catalytic mechanism of a recombinant bovine glycine N-acyltransferase. Drug Metab Dispos. PMID 22071172